Protein: Mitf (melanogenesis associated transcription factor)
Species: Mus musculus
Database: PhosphoSitePlus regulatory sites
Protein type: DNA-binding; Oncoprotein; Transcription factor
UniProt: Q08874-8

Modified sites with a known effect (7):
- S73 phosphorylation: PGSSAPNsPMAMLTL | domain MITF_TFEB_C_3_N | function: protein stabilization; molecular association, regulation; intracellular localization | process: transcription, inhibited | protein binding: PIAS3 (induced) | PMID 14645519; 37786677
- S173 phosphorylation: PGLTISNsCPANLPN | function: molecular association, regulation; intracellular localization | process: transcription, altered | protein binding: 14-3-3 zeta (induced) | PMID 16822840
- K289 sumoylation: PANLPNIkRELTACI | process: transcription, inhibited | PMID 16029420
- S307 phosphorylation: IPSTGLCsPDLVNRI | domain DUF3371 | function: activity, induced; molecular association, regulation | process: transcription, induced | protein binding: SMARCA4 (induced); hnRNP P2 (induced) | PMID 11792706; 24257758
- K316 sumoylation: DLVNRIIkQEPVLEN | domain DUF3371 | function: protein stabilization; molecular association, regulation; intracellular localization | process: transcription, inhibited | protein binding: hnRNP P2 (disrupted); SMARCA4 (disrupted) | PMID 24257758; 37786677
- S409 phosphorylation: KTSSRRSsMSAEETE | domain DUF3371 | function: protein stabilization; molecular association, regulation; intracellular localization | process: transcription, induced; transcription, altered | protein binding: PIAS3 (disrupted) | PMID 14645519; 15572665; 37786677
- K423 sumoylation: DLVNRIIkQEPVLEN | domain DUF3371 | process: transcription, inhibited | PMID 16029420
